DGKA: innate immunity interactions
Curated in InnateDB. Organism: Homo sapiens.

SMAD2 interacts with DGKA (physical association). tandem affinity purification, keratinocyte, keratinocyte cell line, PMID 18729074; affinity chromatography technology, PMID 18729074